microRNA: hsa-miR-4695-3p
Species: Homo sapiens
Database: miRTarBase
Content: experimentally tested microRNA to target interactions; genes are those of the organism named

Weak evidence from HITS-CLIP, PMID 19536157 (9):
SLC7A14, SCN7A, IL6R, MAPK1, PYGO1, ADCYAP1, GLG1, QRFPR, CMBL

Weak evidence from HITS-CLIP, PMID 23313552 (7):
- FKBP14 (FKBP prolyl isomerase 14)
- MOG (myelin oligodendrocyte glycoprotein)
- AKAP6 (A-kinase anchoring protein 6)
- ANGPTL3 (angiopoietin like 3)
- KLHL30 (kelch like family member 30)
- CNNM3 (cyclin and CBS domain divalent metal cation transport mediator 3)
- GNE (glucosamine (UDP-N-acetyl)-2-epimerase/N-acetylmannosamine kinase)

Weak evidence from HITS-CLIP, PMID 23824327 (81):
ALG14 BHMT2 BMPR1A CD84 CDK4 CDK9 CDKN3 CIAO1 CPXM2 DGKE DHTKD1 DIP2A DNAJC22 EXO5 FADS1 FAM180B FFAR2 FITM2 FLYWCH2 GARIN1A GINM1 GNPNAT1 GPR155 GSTM3 HEYL
HIF1AN HINFP HSPA4L HYPK IDE IGSF6 KLB KRABD2 LRP10 LRRC3C MTMR10 MTO1 MYLK3 MYO16 MYOZ2 NPTXR NYAP2 PDE6A PGBD4 PHAX POC1A POFUT4 PPM1K PPP5D1P PRR11
PWWP2A RAB11FIP1 RTTN SCO1 SCRG1 SELPLG SEMA5A SERF2 SIX1 SLC38A9 SNTB2 SSTR2 TECPR1 TIMM29 TRIM10 TRIM66 TSPAN14 TSPAN6 UEVLD UGGT1 UROS USHBP1 USP1 USP14 VPS41
YIPF5 ZNF135 ZNF566 ZNF652 ZNF665 ZNF799

Weak evidence from HITS-CLIP, PMID 24906430 (5):
- ANG (angiogenin)
- BTN3A2 (butyrophilin subfamily 3 member A2)
- PHLDA3 (pleckstrin homology like domain family A member 3)
- POM121L7P (POM121 transmembrane nucleoporin like 7 pseudogene)
- SYAP1 (synapse associated protein 1)

Weak evidence from HITS-CLIP, PMID 27418678 (2):
FEM1A, MIEF1

Weak evidence from PAR-CLIP, PMID 20371350 (2):
- PTGES3L (prostaglandin E synthase 3 like)
- PIM3 (Pim-3 proto-oncogene, serine/threonine kinase)

Weak evidence from PAR-CLIP, PMID 21572407 (2):
- ETNK1 (ethanolamine kinase 1)
- SAMD5 (sterile alpha motif domain containing 5)

Weak evidence from PAR-CLIP, PMID 22012620 (3):
TLK2 SOD2 PGAP4

Weak evidence from PAR-CLIP, PMID 22100165 (6):
- CXXC4 (CXXC finger protein 4)
- MFSD8 (major facilitator superfamily domain containing 8)
- TFDP2 (transcription factor Dp-2)
- LYSET (lysosomal enzyme trafficking factor)
- ARL10 (ARF like GTPase 10)
- ZNF256 (zinc finger protein 256)

Weak evidence from PAR-CLIP, PMID 22291592 (3):
- GTF2H5 (general transcription factor IIH subunit 5)
- EPGN (epithelial mitogen)
- DRP2 (dystrophin related protein 2)

Weak evidence from PAR-CLIP, PMID 23446348 (2):
COPA, SHISA9

Weak evidence from PAR-CLIP, PMID 23592263 (10):
ARID1A, CABP4, CDKL1, MAP3K9, PPIF, PPM1H, REL, TNFSF14, ZNF451, ZNF845

Weak evidence from PAR-CLIP, PMID 26701625 (1):
- KDM2A (lysine demethylase 2A)

Weak evidence from PAR-CLIP, PMID 27292025 (21):
- ORAI2 (ORAI calcium release-activated calcium modulator 2)
- ABCF3 (ATP binding cassette subfamily F member 3)
- SEC14L4 (SEC14 like lipid binding 4)
- MOGAT3 (monoacylglycerol O-acyltransferase 3)
- GPR75 (G protein-coupled receptor 75)
- QSOX1 (quiescin sulfhydryl oxidase 1)
- ZNF320 (zinc finger protein 320)
- SACK1F (scaffolding CK1 anchoring protein F)
- RPL10A (ribosomal protein L10a)
- RACGAP1 (Rac GTPase activating protein 1)
- AK3 (adenylate kinase 3)
- ORC1 (origin recognition complex subunit 1)
- BRMS1L (BRMS1 like transcriptional repressor)
- ZNF226 (zinc finger protein 226)
- EXOSC2 (exosome component 2)
- WDR17 (WD repeat domain 17)
- PUS10 (pseudouridine synthase 10)
- SPIB (Spi-B transcription factor)
- DOCK11 (dedicator of cytokinesis 11)
- COQ7 (coenzyme Q7, hydroxylase)
- ROMO1 (reactive oxygen species modulator 1)
